CDC25C (cell division cycle 25C)
Homo sapiens, PhosphoSitePlus regulatory sites

Protein type: EC 3.1.3.48; Motility/polarity/chemotaxis; PHOSPHATASE; Protein phosphatase, dual-specificity
UniProt: P30307

Modified sites with a known effect (13):
- T48 phosphorylation: VCPDVPRtPVGKFLG | function: protein degradation; molecular association, regulation | process: cell cycle regulation; cell adhesion, altered | protein binding: NEDD4 (induced); PIN1 (induced) | PMID 10037602; 24710276; 8119945
- T67 phosphorylation: LSILSGGtPKRCLDL | function: protein degradation; molecular association, regulation | process: cell cycle regulation; cell adhesion, altered | protein binding: NEDD4 (induced); PIN1 (induced) | PMID 10037602; 20668692; 8119945
- S75 phosphorylation: PKRCLDLsNLSSGEI | process: cell cycle regulation | PMID 28591578
- S122 phosphorylation: DQHLMKCsPAQLLCS | process: cell cycle regulation; cell adhesion, altered | PMID 8119945
- T130 phosphorylation: PAQLLCStPNGLDRG | process: cell cycle regulation; cell adhesion, altered | PMID 20668692; 8119945
- K151 ubiquitylation: MCSSSANkENDNGNL | function: protein degradation | process: cell cycle regulation; cell growth, inhibited | PMID 11842186
- S168 phosphorylation: SEMKYLGsPITTVPK | function: enzymatic activity, inhibited | process: cell cycle regulation; cell adhesion, altered | PMID 20220133; 8119945
- S191 phosphorylation: EDQAEEIsDELMEFS | domain M-inducer_phosp | function: intracellular localization | PMID 14968113
- S198 phosphorylation: SDELMEFsLKDQEAK | domain M-inducer_phosp | function: intracellular localization | PMID 11897663
- S214 phosphorylation: SRSGLYRsPSMPENL | domain M-inducer_phosp | function: molecular association, regulation; enzymatic activity, induced | process: cell cycle regulation; cell adhesion, altered | protein binding: 14-3-3 beta (disrupted) | PMID 12766774; 20530684; 8119945
- S216 phosphorylation: SGLYRSPsMPENLNR | domain M-inducer_phosp | function: molecular association, regulation; enzymatic activity, inhibited; intracellular localization | process: cell cycle regulation | protein binding: 14-3-3 beta (induced); 14-3-3 epsilon (induced) | PMID 10681541; 11333986; 12766774; 15629715; 15735676; 15975956; 17409144; 20637859; 25809478; 34168048; 7982962; 9278512; 9543386
- T236 phosphorylation: VEKFKDNtIPDKVKK | domain M-inducer_phosp | function: molecular association, regulation; intracellular localization | protein binding: KPNB3 (disrupted) | PMID 15064744
- S263 phosphorylation: LCLKKTVsLCDITIT | domain M-inducer_phosp | function: intracellular localization | note: negatively regulates translocation from cytoplasm to nucleus | PMID 17662724
